Reaction: [thioredoxin]-dithiol (MNXM1090213) + L-methionine (R)-S-oxide (MNXM2245) = [thioredoxin]-disulfide (MNXM1090214) + L-methionine (MNXM738804) + H2O (WATER)
Not balanced or not checked.
Compounds:
- [thioredoxin]-dithiol (MNXM1090213; rheaG:10698)
- L-methionine (R)-S-oxide (MNXM2245; chebi:58773), C5H11NO3S, charge 0, SMILES C[S@@](=O)CC[C@H]([NH3+])C(=O)[O-]
- [thioredoxin]-disulfide (MNXM1090214; rheaG:10700)
- L-methionine (MNXM738804; chebi:57844), C5H11NO2S, charge 0, SMILES CSCC[C@H]([NH3+])C(=O)[O-]
- H2O (WATER; mnx:WATER), H2O, charge 0, SMILES [H]O[H]

The same reaction in each source database:
- Rhea: [thioredoxin]-disulfide + L-methionine + H2O = L-methionine (R)-S-oxide + [thioredoxin]-dithiol

Names: L-methionine (R)-S-oxide reductase
EC numbers: 1.8.4.14 (L-methionine (R)-S-oxide reductase)
Source identifiers: Rhea 21260
MetaNetX MNXR166138
